Rchy1: innate immunity interactions
Curated in InnateDB. Organism: Mus musculus.

Rchy1 interacts with Irf8 (physical association; Rchy1 dna). chromatin immunoprecipitation array, macrophage, ascites, PMID 21731497
Stat4 interacts with Rchy1 (transcriptional regulation; Rchy1 dna). chromatin immunoprecipitation array, CD4-positive helper T cell, PMID 19710469